Caption: (A-D) Diagrams depicting the dynamic interaction between the ASE and its functional inputs in the socket cell. The timeline at right refers to the developmental stages of microchaete socket cells in the pupal notum. The body of the Su(H) gene is represented as a blue box; the accompanying arrow shows the direction of transcription, with its thickness denoting the intensity of transcriptional activity in the socket cell. The ASE is shown downstream of the gene, with functionally important sequence motifs and sub-regions labeled. Segments of the ASE receiving local activator inputs are highlighted in green, with the input level indicated by the thickness of the green line. The repressor form of Su(H) is shown as a black ball, the activator form as blue balls. (A) Shortly after the socket cell is born, the ASE receives local activator inputs via the sequences in YZW (thin green line, red Y and Z), but is silenced by the default repression function of Su(H), acting via binding sites S2-S9 (—).(B) Activation of the Notch pathway in the socket cell converts Su(H) into a transcriptional activator (). Su(H) and various local activator inputs selectively synergize to activate two sub-modules, ASE5Y and ZW3S (brown boxes, thick lines), which drive an increase in Su(H) transcription (thick brown arrows). YZW (brown box, thin line) may also contribute independently to this activity (thin brown arrow).(C) Once Su(H) expression rises above a threshold level, two Su(H) response elements, ASE5 and W3S (blue boxes, thick lines), are activated to fully establish the ASE-Su(H) feedback loop (blue arrows). Activation of ASE5 and W3S depend s in part on other local activator inputs; in particular, ASE5 receives two activator inputs via a single A motif (red A) and multiple binding sites for Vvl (red V), a POU-homeodomain transcription factor ().(D) As the socket cell differentiates, the local activator inputs on YZW disappear (brown Y and Z) and W3S is silenced (blue box, dashed line), but the activator inputs on ASE5 persist into adulthood, keeping ASE5 active to maintain Su(H) autoregulation (blue arrows). See also .(E) The dynamic pattern of activation of the ASE’s sub-modules progressively establishes Su(H) autoregulation in the socket cell. Letters on the time axis refer to stages A-D above.
Paper: An Enhancer Composed of Interlocking Sub-modules Controls Transcriptional Autoregulation of Suppressor of Hairless. Feng Liu, et al. Dev Cell. ;29(1):88-101. PMC4013524, F7
Pathway figure: An Enhancer Composed of Interlocking Sub-modules Controls Transcriptional Autoregulation of Suppressor of Hairless
